Pathway figure: Schematic overviews of signaling pathways of enriched hypomethylated mRNAs in LMCI/Control
Paper: Linking oxysterols and different stages of mild cognitive impairment: insights from gut metabolites and N6-methyladenosine. Wenjing Feng, et al. Alzheimers Res Ther. 2025;17(NA). PMC12070570, F8
Candidate Homo sapiens genes, from OCR of the figure and alias matching: LPL, ABO, APOC1, CAT, TG, APOD, TSPO, TCO, BAD, APP, SET, IDE, NHS, MCU, FADD, CD36, ATF6, COMP, NPB, ADA, ALK

Caption: Schematic overviews of signaling pathways of enriched hypomethylated mRNAs in LMCI/Control. A: Cholesterol metabolism. B: Alzheimer’s disease. Orange nodes: hypomethylated mRNAs; Green nodes: other mRNAs without m6A methylation in the pathway
